MNXR121812: ALG9 mannosyltransferase

Reaction: H(+) + alpha-D-Man-(1->2)-alpha-D-Man-(1->2)-alpha-D-Man-(1->3)-[alpha-D-Man-(1->2)-alpha-D-Man-(1->3)-alpha-D-Man-(1->6)]-beta-D-Man-(1->4)-beta-D-GlcNAc-(1->4)-alpha-D-GlcNAc-diphosphodolichol + C80 dolichol phosphate = alpha-D-Man-(1->2)-alpha-D-Man-(1->2)-alpha-D-Man-(1->3)-[alpha-D-Man-(1->3)-alpha-D-Man-(1->6)]-beta-D-Man-(1->4)-beta-D-GlcNAc-(1->4)-alpha-D-GlcNAc-diphosphodolichol + a dolichyl beta-D-mannosyl phosphate
Mass and charge balanced.
Compounds:
- H(+) (MNXM1; mnx:PROTON), H, charge 1, SMILES [H+]
- alpha-D-Man-(1->2)-alpha-D-Man-(1->2)-alpha-D-Man-(1->3)-[alpha-D-Man-(1->2)-alpha-D-Man-(1->3)-alpha-D-Man-(1->6)]-beta-D-Man-(1->4)-beta-D-GlcNAc-(1->4)-alpha-D-GlcNAc-diphosphodolichol (MNXM726739; metacycM:CPD-5166), C138H228N2O52P2, charge -2, SMILES CC(=O)N[C@H]1[C@H](O[C@H]2[C@H](O)[C@@H](NC(C)=O)[C@@H](OP(=O)([O-])OP(=O)([O-])OCCC(C)CC/C=C(/C)CC/C=C(/C)CC/C=C(/C)CC/C=C(/C)CC/C=C(/C)CC/C=C(/C)CC/C=C(/C)CC/C=C(/C)CC/C=C(/C)CC/C=C(/C)CC/C=C(/C)CC/C=C(/C)CC/C=C(\C)CC/C=C(\C)CCC=C(C)C)O[C@@H]2CO)O[C@H](CO)[C@@H](O[C@@H]2O[C@H](CO[C@H]3O[C@H](CO)[C@@H](O)[C@H](O[C@H]4O[C@H](CO)[C@@H](O)[C@H](O)[C@@H]4O[C@H]4O[C@H](CO)[C@@H](O)[C@H](O)[C@@H]4O)[C@@H]3O)[C@@H](O)[C@H](O[C@H]3O[C@H](CO)[C@@H](O)[C@H](O)[C@@H]3O[C@H]3O[C@H](CO)[C@@H](O)[C@H](O)[C@@H]3O[C@H]3O[C@H](CO)[C@@H](O)[C@H](O)[C@@H]3O)[C@@H]2O)[C@@H]1O
- C80 dolichol phosphate (MNXM731232; metacycM:CPD-17833), C80H131O4P, charge -2, SMILES CC(C)=CCC/C(C)=C/CC/C(C)=C/CC/C(C)=C\CC/C(C)=C\CC/C(C)=C\CC/C(C)=C\CC/C(C)=C\CC/C(C)=C\CC/C(C)=C\CC/C(C)=C\CC/C(C)=C\CC/C(C)=C\CC/C(C)=C\CC/C(C)=C\CCC(C)CCOP(=O)([O-])[O-]
- alpha-D-Man-(1->2)-alpha-D-Man-(1->2)-alpha-D-Man-(1->3)-[alpha-D-Man-(1->3)-alpha-D-Man-(1->6)]-beta-D-Man-(1->4)-beta-D-GlcNAc-(1->4)-alpha-D-GlcNAc-diphosphodolichol (MNXM726737; metacycM:CPD-5165), C132H218N2O47P2, charge -2, SMILES CC(=O)N[C@H]1[C@H](O[C@H]2[C@H](O)[C@@H](NC(C)=O)[C@@H](OP(=O)([O-])OP(=O)([O-])OCCC(C)CC/C=C(/C)CC/C=C(/C)CC/C=C(/C)CC/C=C(/C)CC/C=C(/C)CC/C=C(/C)CC/C=C(/C)CC/C=C(/C)CC/C=C(/C)CC/C=C(/C)CC/C=C(/C)CC/C=C(/C)CC/C=C(\C)CC/C=C(\C)CCC=C(C)C)O[C@@H]2CO)O[C@H](CO)[C@@H](O[C@@H]2O[C@H](CO[C@H]3O[C@H](CO)[C@@H](O)[C@H](O[C@H]4O[C@H](CO)[C@@H](O)[C@H](O)[C@@H]4O)[C@@H]3O)[C@@H](O)[C@H](O[C@H]3O[C@H](CO)[C@@H](O)[C@H](O)[C@@H]3O[C@H]3O[C@H](CO)[C@@H](O)[C@H](O)[C@@H]3O[C@H]3O[C@H](CO)[C@@H](O)[C@H](O)[C@@H]3O)[C@@H]2O)[C@@H]1O
- a dolichyl beta-D-mannosyl phosphate (MNXM733599; metacycM:CPD-171), C86H142O9P, charge -1, SMILES CC(C)=CCC/C(C)=C/CC/C(C)=C/CC/C(C)=C\CC/C(C)=C\CC/C(C)=C\CC/C(C)=C\CC/C(C)=C\CC/C(C)=C\CC/C(C)=C\CC/C(C)=C\CC/C(C)=C\CC/C(C)=C\CC/C(C)=C\CC/C(C)=C\CCC(C)CCOP(=O)([O-])O[C@@H]1O[C@H](CO)[C@@H](O)[C@H](O)[C@@H]1O
EC numbers: 2.4.1.259 (dolichyl-P-Man:Man6GlcNAc2-PP-dolichol alpha-1,2-mannosyltransferase)

The same reaction in each source database:
- MetaCyc RXN-5467: a dolichyl beta-D-mannosyl phosphate + alpha-D-Man-(1->2)-alpha-D-Man-(1->2)-alpha-D-Man-(1->3)-[alpha-D-Man-(1->3)-alpha-D-Man-(1->6)]-beta-D-Man-(1->4)-beta-D-GlcNAc-(1->4)-alpha-D-GlcNAc-diphosphodolichol => alpha-D-Man-(1->2)-alpha-D-Man-(1->2)-alpha-D-Man-(1->3)-[alpha-D-Man-(1->2)-alpha-D-Man-(1->3)-alpha-D-Man-(1->6)]-beta-D-Man-(1->4)-beta-D-GlcNAc-(1->4)-alpha-D-GlcNAc-diphosphodolichol + a dolichyl phosphate + H+
- ModelSEED rxn24089 (ALG9 mannosyltransferase; ALG9; ALG9 alpha1,2 mannosyltransferase; Dol-P-Man:Man6GlcNAc2-PP-Dol alpha-1,2-mannosyltransferase; RXN-5467.c; dolichyl beta-D-mannosyl phosphate:D-Man-alpha-(1->2)-D-Man-alpha-(1->2)-D-Man-alpha-(1->3)-[D-Man-alpha-(1->3)-D-Man-alpha-(1->6)]-D-Man-beta-(1->4)-D-GlcNAc-beta-(1->4)-D-GlcNAc-diphosphodolichol alpha-1,2-mannosyltransferase; dolichylphosphomannose-dependent ALG9 mannosyltransferase): CPD-171 + CPD-5165 = H+ + CPD-5166 + DOLICHOLP
- ModelSEED rxn24090 (ALG9 mannosyltransferase; ALG9; ALG9 alpha1,2 mannosyltransferase; Dol-P-Man:Man6GlcNAc2-PP-Dol alpha-1,2-mannosyltransferase; RXN-5467.r; dolichyl beta-D-mannosyl phosphate:D-Man-alpha-(1->2)-D-Man-alpha-(1->2)-D-Man-alpha-(1->3)-[D-Man-alpha-(1->3)-D-Man-alpha-(1->6)]-D-Man-beta-(1->4)-D-GlcNAc-beta-(1->4)-D-GlcNAc-diphosphodolichol alpha-1,2-mannosyltransferase; dolichylphosphomannose-dependent ALG9 mannosyltransferase): CPD-171 + CPD-5165 = H+ + CPD-5166 + DOLICHOLP
